N4BP2L2 (NEDD4 binding protein 2-like 2)
Signalling relations curated in SPIKE. Organism: Homo sapiens.

- Upstream: MYC inhibits (-) N4BP2L2 by transcription regulation. MYC putative target genes [Zeller 2006, PMID 17093053]
- Upstream: ATM regulates (effect not stated) N4BP2L2 by phosphorylation [Matsuoka 2007, PMID 17525332]